N-Methylhexanamide
KEGG compound C02722

[Properties]
* Formula: C7H15NO
* Exact mass: 129.1154
* Mol weight: 129.20

[Reactions]
* N-Methylhexanamide + H2O <=> Hexanoic acid + Methylamine (R03620, EC 3.5.1.39)

[Classification]
* Lipids > FA  Fatty acyls > FA08 Fatty amides > FA0802 N-acyl amines

[Cross-references]
* PubChem: 5684
* LIPIDMAPS: LMFA08020142
* NIKKAJI: J488.678J
